PHY 906
Mus musculus, Comparative Toxicogenomics Database, MeSH C476037

Interactions in context:
- [PHY 906 co-treated with Irinotecan] affects the expression of ANXA2 mRNA (PMID 32812032)
- [PHY 906 co-treated with Irinotecan] affects the expression of BCL2A1C mRNA (PMID 32812032)
- [PHY 906 co-treated with Irinotecan] affects the expression of C1QC mRNA (PMID 32812032)
- [PHY 906 co-treated with Irinotecan] affects the expression of C3AR1 mRNA (PMID 32812032)
- [PHY 906 co-treated with Irinotecan] affects the expression of DDX5 mRNA (PMID 32812032)
- [PHY 906 co-treated with Irinotecan] affects the expression of EIF4E mRNA (PMID 32812032)
- [PHY 906 co-treated with Irinotecan] affects the expression of GNG11 mRNA (PMID 32812032)
- [PHY 906 co-treated with Irinotecan] affects the expression of HNRNPA3 mRNA (PMID 32812032)
- [PHY 906 co-treated with Irinotecan] affects the expression of LYZ2 mRNA (PMID 32812032)
- [PHY 906 co-treated with Irinotecan] affects the expression of NCF1 mRNA (PMID 32812032)
- [PHY 906 co-treated with Irinotecan] affects the expression of PFDN2 mRNA (PMID 32812032)
- [PHY 906 co-treated with Irinotecan] affects the expression of PRR15 mRNA (PMID 32812032)
- [PHY 906 co-treated with Irinotecan] affects the expression of PRSS12 mRNA (PMID 32812032)
- [PHY 906 co-treated with Irinotecan] affects the expression of RGS10 mRNA (PMID 32812032)
- [PHY 906 co-treated with Irinotecan] affects the expression of SKINT5 mRNA (PMID 32812032)
- [PHY 906 co-treated with Irinotecan] affects the expression of TARDBP mRNA (PMID 32812032)
- [PHY 906 co-treated with Irinotecan] affects the expression of TMSB4X mRNA (PMID 32812032)
- [PHY 906 co-treated with Irinotecan] affects the expression of TYROBP mRNA (PMID 32812032)
